Caption: Enzymes involved in the synthesis of fumiquinazoline intermediates 14 and 18
Paper: Fungal Indole Alkaloid Biosynthesis: Genetic and Biochemical Investigation of Tryptoquialanine Pathway in Penicillium aethiopicum. Xue Gao, et al. J Am Chem Soc. ;133(8):2729-2741. PMC3045477, S3
Pathway figure: Enzymes involved in the synthesis of fumiquinazoline intermediates 14 and 18
